# Thymosin beta-10
KEGG compound C16067

[Properties]
- Sequence: Ac Ala Asp Lys Pro Asp Met Gly Glu Ile Ala Ser Phe Asp Lys Ala Lys Leu Lys Lys Thr Glu Thr Gln Glu Lys Asn Thr Leu Pro Thr Lys Glu Thr Ile Glu Gln Glu Lys Arg Ser Glu Ile Ser
- Type: Peptide
- Organism: Homo sapiens

[Classification]
- Compounds with biological roles > Hormones and transmitters > Peptide hormones > Thymosin beta-10

[Cross-references]
- PubChem: 47205377
- ChEBI: 80289
- NIKKAJI: J2.797.518F
